mRNA processing
Homo sapiens pathway, WikiPathways WP411
Classified as: transcription pathway; spliceosome pathway

This process describes the conversion of precursor messenger RNA into mature messenger RNA (mRNA). 
The pre-mRNA molecule undergoes three main modifications. These modifications are 5' capping, 3' polyadenylation, and RNA splicing, which occur in the cell nucleus before the RNA is translated.

5' Capping: Capping of the pre-mRNA involves the addition of 7-methylguanosine (m7G) to the 5' end. The cap protects the 5' end of the primary RNA transcript from attack by ribonucleases that have specificity to the 3'5' phosphodiester bonds.

3' Processing: The pre-mRNA processing at the 3' end of the RNA molecule involves cleavage of its 3' end and then the addition of about 200 adenine residues to form a poly(A) tail. As the poly(A) tails is synthesised, it binds multiple copies of poly(A) binding protein, which protects the 3'end from ribonuclease digestion.

Splicing: RNA splicing is the process by which introns, regions of RNA that do not code for protein, are removed from the pre-mRNA and the remaining exons connected to re-form a single continuous molecule. 

Description adapted from Wikipedia: http://en.wikipedia.org/wiki/Post-transcriptional_modification

Pathway adapted from http://www.reactome.org.

Proteins on this pathway have targeted assays available via the CPTAC Assay Portal.

How the pathway is wired:
- 3' -> 3'; 5'
- 3'; 5' -> 5'
- iPo; Primary RNA transcript; 3'; Rngtt (capping enzyme); Rnmt (methyltransferase); 5'; 5'; 3'; 5'; Polr2a -> 5' G cap; pre-mRNA; hnRNPs; 3'
- 5' G cap; pre-mRNA; hnRNPs; 3' -> U2 snRNP
- (PRPF4, U4 snRNA, SSFA1 (SNU13)) is linked to snRNP Sm core complex
- (Rnu6 RNA, SSFA1 (SNU13), PRPF4, LSM2) is linked to snRNP Sm core complex
- (C20orf14 (PRPF6), WDR57 (SNRNP40), U5 snRNA, TXNL4A) is linked to snRNP Sm core complex
- (SSFA1 (SNU13), LSM2, PRPF8, U5-116KD (EFTUD2)) is linked to snRNP Sm core complex
- SR-binding sites -> Regulation of Alternative Splicing
- Kinases Phosphorylating RS domains? -> SR-kinases

Also drawn, without a connecting line: (U2AF1, U2AF2); (SF3A2, SF3A1, SF3A3); (SF3B5, SF3B3, SF3B2, SF3B4, SF3B1); (SFRS9 (SRSF9), SFRS1 (SRSF1), SFRS6 (SRSF6), SFRS3 (SRSF3), SFRS2 (SRSF2), SFRS5 (SRSF5), SFRS7 (SRSF7)); (SNRPA1, SNRPB2); (RNGTT, SUPT5H, POLR2A, RNMT); (SNRPD3, SNRPD1, SNRPD2, SNRPF, SNRPE, SNRPG, SNRPB); (CSTF3, CSTF2, CSTF2T, CSTF1); (HNRPM (HNRNPM), HNRPA1 (HNRNPA1), HNRPA2B1 (HNRNPA2B1), HNRPR (HNRNPR), HNRPH2 (HNRNPH2), HNRPU (HNRNPU), HNRPA3P1 (HNRNPA3P1), HNRPK (HNRNPK), HNRPD (HNRNPD), HNRPAB (HNRNPAB), HNRPC (HNRNPC), HNRPL (HNRNPL), RBMX, HNRPH1 (HNRNPH1)); (NCBP2, NCBP1); (CPSF3, CPSF4, CPSF2, CPSF1); (U1 snRNA, SNRP70 (SNRNP70), SNRPA); NUDT21; PABPN1; HEAB (CLP1); PAPOLA; DHX9; FUS; RBM5; METTL3; NSEP1 (YBX1); CD2BP2; SF4 (SUGP1); SMC1L1 (SMC1A); RNU2 (RNU2-1); SFRS4 (SRSF4); CDC40; ATP; DNAJC8; DHX38; PRPF8; PHF5A; PTBP1; CLK1; DDX1; DICER1; CLK2; DDX20; CLK3; DHX8; PRPF18; CLK4; DHX15; CUGBP1 (CELF1); PRPF4B (PRP4K); DHX16; RNPC2 (RBM39); SRPK1; NONO; SRPK2; XRN2; BRUNOL4 (CELF4); PSKH1; SPOP; CUGBP2 (CELF2); PRPF3; PTBP2; FNBP3 (PRPF40A); PPM1G; RBM17; HRMT1L2 (PRMT1); LSM7; SFRS8 (SFSWAP); HRMT1L1 (PRMT2); SNRPN; SFRS10 (TRA2B); PCBP2; NXF1; SFRS12 (SREK1); SFPQ; SFRS14 (SUGP2); SFRS16 (CLASRP); TMP21 (TMED10); RNPS1; FUSIP1 (SRSF10); SRRM1; SRP54

Members (127): PRPF4, SNRPA1, RBM17, SNRPD3, NCBP2, DNAJC8, RNGTT, SNRPD1, SF3A2, SNRPD2, XRN2, DHX16, HNRNPM, HNRNPA1, CELF2, SPOP, HNRNPA2B1, PHF5A, SF3B5, HNRNPR, PRPF6, YBX1, SRSF9, SUGP1, SNU13, SF3B3, PRPF40A, PSKH1, SNRPB2, HNRNPH2, SNRNP40, HNRNPU, PCBP2, LSM7, DDX1, SRPK1, U2AF1, TRA2B, SRPK2, HNRNPA3P1, HNRNPK, SUPT5H, SRP54, PRP4K, CELF1, SRSF1, CLP1, SNRPF, METTL3, SRSF6, NXF1, SF3B2, SFPQ, RBM5, PRPF3, SRSF10, CSTF3, PAPOLA, HNRNPD, CPSF3, HNRNPAB, CLASRP, POLR2A, DICER1, PABPN1, RNU2-1, PRMT1, CPSF4, SFSWAP, SRSF3, SF3A1, CD2BP2, LSM2, TMED10, CPSF2, CPSF1, SRSF2, PPM1G, NUDT21, SF3B4, CSTF2, DHX38, HNRNPC, SREK1, SRSF4, CLK2, PRPF8, SF3A3, SNRPN, CLK4, SF3B1, PRMT2, DDX20, NONO, CELF4, SRSF5, PRPF18, CSTF2T, PTBP1, CSTF1, HNRNPL, U2AF2, SRSF7, DHX9, SUGP2, SRRM1, RNMT, SNRPE, CDC40, SNRPG, RBMX, SNRPB, SMC1A, SNRNP70, TXNL4A, NCBP1, DHX8, CLK1, CLK3, PTBP2, EFTUD2, RBM39, SNRPA, HNRNPH1, FUS, RNPS1, DHX15

Compounds: GMP, ATP

Diagram labels: Note: New participating members shown at each step; right click on blue text for detailed information; (1); mRNA Capping; (2); Processing of Intron-Containing Pre-mRNA; (3); mRNA 3'-end processing; CPSF; CstF; (2c); mRNA splicing (major pathway); CF I; Poly(A)-binding protein II; Formation of the Spliceosomal E complex; CF II; U1 snRNP; Poly(A) polymerase alpha; (2a); Internal methylation of mRNA; U2AF; RNA helicase A; Cap Binding; Serine/Argenine Rich Proteins(SR); Additional Factors; mRNA polyadenylation; Cleavage of mRNA at the 3'-end; Methylation of mRNA; snRNP Sm core complex; Cleavage at the 3'-Splice-Site and Exon Ligation; Poly(A)pb II; Poly(A) pol; (2b); Formation of pre-mRNPs; degraded; heterogeneous nuclear ribonucleoproteins; exon 1; exon 2; AAAAAAA; Spt5; Formation of the Spliceosomal A complex; YYYY; U2 snRNP; SR-proteins; U2 snRNPs; splicing factor SF3B; CFI; splicing factor SF3A; RNA helicase; SF3b14b; Accessory Proteins; SR protein kinases; splicesome associated helicases; RNAi pathway; Formation of the Spliceosomal B complex; U4:U5:U6 tri-snRNP complex; Lariat Formation and 5'-Splice Site Cleavage; Misc.; U4 snRNP; U6 snRNP; U5 snRNP; mRNA splice site selection; SR protein phosphatases; Formation of the active Spliceosomal C complex; hnRNP regulators; Additional SR proteins; U4/U6; SR-binding sites; Putative Alternative Splicing Regulators; SR-phosphatases; intron; Formation of the Spliceosomal C complex; SR-repressor proteins
Notes on components:
- U4 snRNA: GenBank sequence: M10328, M18004
- Rnu6 RNA: GenBank sequence: M10329
- SFRS9 (SRSF9): PMID: 12738786, PMID: 12024014 (associated with hnRNP A1 splicing)
- SF4 (SUGP1): inferred from: SURP 2, G patch protein, UniProt:O60378
- PSKH1: PMID: 12466556
- SRPK1: PMID: 12773558
- SRPK2: PMID: 12773558
- SRP54: PMID: 14729963
- SFRS1 (SRSF1): Antagonist splicing factor
- U5 snRNA: GenBank sequence: AB021173
- U1 snRNA: GenBank sequence: J00645
- FUSIP1 (SRSF10): FUSI MOUSE PMID: 11684676
- RNU2 (RNU2-1): GenBank sequence: K00027
- PPM1G: PMID: 12773558
- SFRS12 (SREK1): PMID: 14559993. SRrp86 is a unique member of the SR protein superfamily containing one RNA recognition motif and two serine-arginine (SR)-rich domains separated by an unusual glutamic acid-lysine (EK)-rich region. Previously, we showed that SRrp86 could regulate alternative splicing by both positively and negatively modulating the activity of other SR proteins and that the unique EK domain could inhibit both constitutive and alternative splicing. These functions were most consistent with the model in which SRrp86 functions by interacting with and thereby modulating the activity of target proteins. To identify the specific proteins that interact with SRrp86, we used a yeast two-hybrid library screen and immunoprecipitation coupled to mass spectrometry. We show that SRrp86 interacts with all of the core SR proteins, as well as a subset of other splicing regulatory proteins, including SAF-B, hnRNP G, YB-1, and p72. In contrast to previous results that showed activation of SRp20 by SRrp86, we now show that SAF-B, hnRNP G, and 9G8 all antagonize the activity of SRrp86. Overall, we conclude that not only does SRrp86 regulate SR protein activity but that it is, in turn, regulated by other splicing factors to control alternative splice site selection.
- RNPS1: PMID: 14729963
References:
- Carmody SR et al. (2009) mRNA nuclear export at a glance. J Cell Sci. PMID 19494120